Organism: Homo sapiens

Regulation collected from pathway and interaction resources:
1. BTNL8 (Butyrophilin-like protein 8) acts on [this gene product] [Cellinker, Wojtowicz2020; PMID 32822567]
2. CA12 (Carbonic anhydrase 12) acts on [this gene product] [Cellinker; PMID 32589946]
3. CD300LB (CMRF35-like molecule 7) acts on [this gene product] [Cellinker, Wojtowicz2020; PMID 32822567]
4. CD4 (T-cell surface glycoprotein CD4) acts on [this gene product] [Cellinker; PMID 32589946]
5. FCAR (Immunoglobulin alpha Fc receptor) acts on [this gene product] [Cellinker, Wojtowicz2020; PMID 32822567]
6. FSTL5 (Follistatin-related protein 5) acts on [this gene product] [Cellinker, Wojtowicz2020; PMID 32822567]
7. IL23A (Interleukin-23 subunit alpha) acts on [this gene product] [Cellinker, Wojtowicz2020; PMID 32822567]
8. KIR2DS4 (Killer cell immunoglobulin-like receptor 2DS4) acts on [this gene product] [Cellinker, Wojtowicz2020; PMID 32822567]
9. LRIT1 (Leucine-rich repeat, immunoglobulin-like domain and transmembrane domain-containing protein 1) acts on [this gene product] [Cellinker, Wojtowicz2020; PMID 32822567]
10. MOG (Myelin-oligodendrocyte glycoprotein) acts on [this gene product] [Cellinker, Wojtowicz2020; PMID 32822567]
11. MPZ (Myelin protein P0) acts on [this gene product] [Cellinker, Wojtowicz2020; PMID 32822567]
12. PILRA (Paired immunoglobulin-like type 2 receptor alpha) acts on [this gene product] [Cellinker, Wojtowicz2020; PMID 32822567]
13. Binding partners, no direction known: LEP [HPRD, InnateDB; PMID 10428856]

Intercellular roles and location: adhesion, cell adhesion, cell surface, ecm, intracellular, plasma membrane, plasma membrane transmembrane, receptor, secreted, transmembrane

Target: SIGLEC6
Identifier: O43699
Protein name: Sialic acid-binding Ig-like lectin 6